Organism: Mesorhizobium japonicum (strain LMG 29417 / CECT 9101 / MAFF 303099) (Mesorhizobium loti (strain MAFF 303099))

Member: Thymidylate synthase, gene thyA (mll1467), UniProt Q98KH9, EC 2.1.1.45
  dUMP + (6R)-5,10-methylene-5,6,7,8-tetrahydrofolate = 7,8-dihydrofolate + dTMP [RHEA:12104]
  Location: Cytoplasm
  Function: Catalyzes the reductive methylation of 2'-deoxyuridine-5'-monophosphate (dUMP) to 2'-deoxythymidine-5'-monophosphate (dTMP) while utilizing 5,10-methylenetetrahydrofolate (mTHF) as the methyl donor and reductant in the reaction, yielding dihydrofolate (DHF) as a by-product. This enzymatic reaction provides an intracellular de novo source of dTMP, an essential precursor for DNA biosynthesis.
  Evidence for the pathway: by sequence model

Pathway: dTTP biosynthesis (pyrimidine metabolism) in Mesorhizobium japonicum (strain LMG 29417 / CECT 9101 / MAFF 303099) (Mesorhizobium loti (strain MAFF 303099)).
